Possible Homo sapiens genes, matched automatically to the figure's text: CSF1, TNFSF11, BTF3P11, TNFRSF11B, TNFRSF11A

Caption: Differential production of osteoprotegerin (OPG) and receptor-activator of NF-κB ligand (RANKL) by B cell subsets results in higher RANKL/OPG ratio, which contributes to HIV-induced osteoclastogenesis and bone loss. Osteoclasts are generated in a process known as osteoclastogenesis, which is driven by the key osteoclastogenic cytokine RANKL. Osteoclasts originate from cells of the myeloid lineage, which in the presence of M-CSF and RANKL differentiate into receptor-activator of NF-κB (RANK)-expressing pre-osteoclasts, which proliferate and fuse to form giant multinucleated osteoclasts capable of resorbing bone. HIV infection leads to the depletion of resting memory B cells and expansion of activated B cell subsets including activated memory and tissue-like memory B cells. Resting memory B cells produce the highest amounts of OPG and tissue-like memory B cells conversely the lowest amounts of OPG and the highest amounts of RANKL (). HIV-induced B cell subset changes therefore translate into higher RANKL/OPG ratios, which contribute to increased osteoclastogenesis and bone loss in HIV-infected patients.
Paper: Beyond Antibodies: B Cells and the OPG/RANK-RANKL Pathway in Health, Non-HIV Disease and HIV-Induced Bone Loss. Kehmia Titanji. Front Immunol. 2017;8:1851. PMC5743755, F2
Pathway figure: Differential production of osteoprotegerin (OPG) and receptor-activator of NFKB ligand (RANKL) by B cell subsets results in higher RANKL/OPG ratio, which contributes to HIV-induced osteoclastogenesis and bone loss
